FGF2 (fibroblast growth factor 2) (part 3 of 3)
Homo sapiens, CollecTRI2

Regulator class: candidate transcription cofactor
Content: signed links from curated resources and from text mining of abstracts (ExTRI2); counts in brackets are statements of an increase or a decrease

Repressed targets, continued:
- ACE: ExTRI2 (1 up, 1 down); PMID 10728370, 10512591
- ACHE (acetylcholinesterase (Yt blood group)): ExTRI2; PMID 25206531
- ACTA1: ExTRI2 (5 up, 27 down); PMID 29873400, 33206726, 29847822, 37483983, 28209294, 18218921, 17518640, 21459437 and 17 more
- ACTA2: ExTRI2 (4 up, 4 down); PMID 23324989, 26251672, 24322179, 33463102, 36693552, 27825850, 30413733, 27112840 and 1 more
- ACTG2: ExTRI2 (4 up, 6 down); PMID 25361403, 19614927, 17537125, 9724617, 9281436, 24322055, 26119035, 9596076 and 3 more
- ACVR1: ExTRI2 (0 up, 2 down); PMID 23680673
- ADAMTS4: ExTRI2 (1 up, 1 down); PMID 30042881, 18975307
- ADAMTS5: ExTRI2 (2 up, 7 down); PMID 22488450, 22493487, 36584762, 18975307, 34434966, 19565481, 19107653, 36153352
- AFP: ExTRI2; PMID 18666263
- AGTR2: ExTRI2 (0 up, 2 down); PMID 9888501, 10537123
- ALCAM: ExTRI2; PMID 25422949
- ALPL: ExTRI2, SIGNOR (1 up, 9 down); PMID 19049325, 30526676, 35801357, 29215722, 16546821, 24911063
- ALPP: ExTRI2 (7 up, 10 down); PMID 23749297, 28416318, 22515889, 36100336, 19002835, 24647157, 23349801, 20049852 and 7 more
- ANG: ExTRI2 (1 up, 3 down); PMID 19631914, 19287993
- ANXA3: ExTRI2 (0 up, 2 down); PMID 34023434, 33723238
- APOL1: ExTRI2; PMID 34125285
- AR: ExTRI2 (0 up, 6 down); PMID 10638964, 12430142
- ASPN: ExTRI2 (1 up, 1 down); PMID 16632759, 25962715
- ATF6: ExTRI2; PMID 22609091
- ATG5: ExTRI2; PMID 35330841
- ATOH1: ExTRI2 (2 up, 4 down); PMID 12584723, 15484817
- ATXN1: ExTRI2 (1 up, 1 down); PMID 23295770, 29207135
- AURKA: ExTRI2; PMID 9821207
- BACE1: ExTRI2; PMID 25457554
- BAMBI: ExTRI2 (0 up, 2 down); PMID 18386821, 19116990
- BAX: ExTRI2 (2 up, 4 down); PMID 28544332, 27663377, 28238531, 19338769, 10549828, 9457070, 17559077, 32848793 and 2 more
- BBC3: ExTRI2 (0 up, 2 down); PMID 19966853, 20681799
- BCL2L11: ExTRI2 (1 up, 1 down); PMID 29436393, 32344828
- BECN1: ExTRI2 (0 up, 3 down); PMID 34023434, 35330841, 23703965, 33723238
- BGN: ExTRI2 (5 up, 4 down); PMID 8262136, 19433344, 16563175, 21834878, 11470399, 28580765, 23899094, 10384983 and 2 more
- BMP1: ExTRI2 (1 up, 1 down); PMID 10332260, 15780951
- BMP3: ExTRI2; PMID 16217479
- BMP4 (bone morphogenetic protein 4): ExTRI2 (2 up, 2 down); PMID 20079000, 12720048, 20480203, 10623888
- BMPR1B: ExTRI2 (1 up, 2 down); PMID 18420480, 15777655
- BNIP3L: ExTRI2; PMID 28006775
- BTG2: ExTRI2; PMID 26568417
- CALR: ExTRI2 (0 up, 2 down); PMID 17693930
- CASP1: ExTRI2; PMID 8751721
- CASP12: ExTRI2 (0 up, 2 down); PMID 22609091, 23082997
- CASP2: ExTRI2; PMID 15194439
- CASP3: ExTRI2 (2 up, 13 down); PMID 16029658, 12475407, 10069691, 28693129, 14766061, 36077527, 14975212, 15319528 and 7 more
- CAT: ExTRI2 (6 up, 4 down); PMID 11876913, 10452097, 7677739, 1371118, 12508433, 9138078, 36077527, 8117449 and 1 more
- CCL11: ExTRI2 (4 up, 4 down); PMID 34659502, 31943528
- CCN2: ExTRI2 (1 up, 3 down); PMID 29861095, 30866584, 31069326, 11581194
- CD40: ExTRI2; PMID 30370560
- CDC25C: ExTRI2; PMID 10770932
- CDH1: ExTRI2 (3 up, 10 down); PMID 23554977, 11745459, 3866298, 11967021, 38031266, 28693256, 33463102, 20051668 and 4 more
- CDH5: ExTRI2 (2 up, 2 down); PMID 28466272, 15735710, 11733185, 18164704, 12057924
- CDKN1B: ExTRI2 (7 up, 6 down); PMID 12151540, 16075224, 11889462, 11313939, 15711060, 32229735, 25605061, 11726615 and 6 more
- CDKN2A: ExTRI2 (2 up, 2 down); PMID 18337564, 25447026, 17532297, 26913418
- CDX2: ExTRI2 (1 up, 1 down); PMID 27406998, 23822979
- CERS6: ExTRI2 (0 up, 2 down); PMID 36693552
- CGB5: ExTRI2 (4 up, 1 down); PMID 7678798, 28647356
- CHGA: ExTRI2; PMID 28647356
- CKM: ExTRI2; PMID 9252460
- CNP: ExTRI2 (1 up, 5 down); PMID 1309827, 10658187, 11519722, 23271288, 9373031, 10900074, 12710930
- CNTF: ExTRI2 (0 up, 2 down); PMID 23271288, 30370540, 9191599
- COL10A1 (collagen type X alpha 1 chain): ExTRI2 (0 up, 2 down); PMID 20049852
- COL1A1: ExTRI2 (8 up, 11 down); PMID 33463102, 21306641, 20937261, 12508433, 11876913, 8626440, 30804659, 32041253 and 9 more
- COL1A2: ExTRI2 (2 up, 2 down); PMID 9002017, 30804659
- COL3A1 (collagen type III alpha 1 chain): ExTRI2 (1 up, 4 down); PMID 31629466, 8485119, 30413733, 33520460, 26119035
- COL4A1: ExTRI2 (1 up, 1 down); PMID 33964605, 33520460
- CRABP1: ExTRI2 (3 up, 1 down); PMID 8853894, 7890140
- CRABP2: ExTRI2 (1 up, 1 down); PMID 7890140, 30603384
- CSN2: ExTRI2 (1 up, 2 down); PMID 9845352, 25358326, 1376141, 26197710
- CUL1 (cullin 1): ExTRI2; PMID 15037588
- CUX1: ExTRI2 (0 up, 6 down); PMID 8449008, 1374012
- CX3CL1: ExTRI2 (2 up, 1 down); PMID 14605272, 30135647
- CXCL10: ExTRI2; PMID 37055433
- CXCL12: ExTRI2 (7 up, 11 down); PMID 19301256, 17077327, 17284717, 26082290, 22827607, 22645180, 24940843
- CXCL9: ExTRI2; PMID 37055433
- CXCR2: ExTRI2 (1 up, 1 down); PMID 25390768, 28823917
- CYP17A1: ExTRI2 (0 up, 2 down); PMID 11139773
- CYP19A1: ExTRI2 (2 up, 2 down); PMID 8137936, 2834242, 27663377, 10576773, 2161747, 28238531
- CYP2B6: ExTRI2; PMID 2180686
- DBH: ExTRI2; PMID 12633895
- DCN: ExTRI2 (4 up, 6 down); PMID 18780486, 8262136, 11470399, 30609804, 33918979, 17537644, 10384983, 33924197 and 4 more
- DCTN6: ExTRI2 (1 up, 1 down); PMID 11313939, 30537478, 17089025
- DDIT3: ExTRI2 (1 up, 5 down); PMID 23448571, 11948428, 22609091, 23082997, 15561781
- DIABLO: ExTRI2; PMID 18772510
- DKK3: ExTRI2; PMID 25158181
- DLG1: ExTRI2; PMID 23794785
- DLK1: ExTRI2; PMID 11466430
- DLL1: ExTRI2 (0 up, 2 down); PMID 25501710
- DNMT3B: ExTRI2; PMID 33061820
- DRC4: ExTRI2; PMID 15561781
- EDN1: ExTRI2 (0 up, 2 down); PMID 18253936, 25068347
- EGF: ExTRI2 (1 up, 1 down); PMID 30883949, 22740960
- ELN: ExTRI2 (5 up, 26 down); PMID 8117449, 10559225, 11327080, 11967999, 11557580, 8798493, 12882762, 34865801 and 6 more
- ENG (endoglin): ExTRI2; PMID 36077527
- EOMES: ExTRI2; PMID 37658178
- EPCAM: ExTRI2; PMID 18666263
- EPHB3: ExTRI2; PMID 35041980
- EPOR: ExTRI2; PMID 9558375
- ESRP1: ExTRI2 (0 up, 3 down); PMID 31868203
- FABP2: ExTRI2; PMID 19228449
- FBN1: ExTRI2 (1 up, 1 down); PMID 23324989
- FBP1: ExTRI2 (1 up, 1 down); PMID 16609829
- FGF21 (fibroblast growth factor 21): ExTRI2; PMID 34040128
- FGFR2: ExTRI2 (9 up, 8 down); PMID 23071632, 18692028, 21608080, 23593218, 28395342, 7593222, 10572038, 27293997 and 10 more
- FGFRL1: ExTRI2; PMID 28923346
- FIGNL1: ExTRI2 (0 up, 3 down); PMID 17352653
- FOXD3: ExTRI2; PMID 31555941, 30377664
- FRG1: ExTRI2; PMID 36815234
- FSD1: ExTRI2 (0 up, 2 down); PMID 22911796
- FSHB: ExTRI2; PMID 26208097, 33218406
- FSHR: ExTRI2 (0 up, 2 down); PMID 15769647
- FZD1: ExTRI2; PMID 10634799
- GADD45A: ExTRI2 (1 up, 3 down); PMID 11948428, 15561781
- GADD45G: ExTRI2; PMID 15561781
- GAS2: ExTRI2; PMID 15561781
- GAS6 (growth arrest specific 6): ExTRI2 (0 up, 3 down); PMID 15561781
- GC: ExTRI2; PMID 9291158
- GCK: ExTRI2; PMID 29472102
- GPC1: ExTRI2, GOA (1 up, 2 down); PMID 24463821, 8793863, 7544118, 9802880
- GPC6: ExTRI2 (3 up, 1 down); PMID 19254844, 19259985
- GPR146: ExTRI2; PMID 35041980
- GRIN2A: ExTRI2 (1 up, 2 down); PMID 9742162, 22027176
- GRIN2C (glutamate ionotropic receptor NMDA type subunit 2C): ExTRI2 (0 up, 2 down); PMID 9742162
- GRIP1: ExTRI2; PMID 23794785
- GYPA: ExTRI2 (0 up, 4 down); PMID 8609172, 11807814, 8142649
- HADHB (hydroxyacyl-CoA dehydrogenase trifunctional multienzyme complex subunit beta): ExTRI2; PMID 14963009
- HBA1: SIGNOR (0 up, 3 down); PMID 8142649
- HBB: SIGNOR (0 up, 3 down); PMID 8142649
- HDAC11: ExTRI2; PMID 22990992
- HES1: ExTRI2 (4 up, 5 down); PMID 20067572, 35177106, 12584723, 15484817, 29472102, 21167918, 16130150
- HES5: ExTRI2 (1 up, 3 down); PMID 17548161, 20813449, 12584723, 15484817
- HHIP: ExTRI2; PMID 28963460
- HMGB1: ExTRI2; PMID 36584762
- HSD17B2 (hydroxysteroid 17-beta dehydrogenase 2): ExTRI2; PMID 7626490
- HSD3B1: ExTRI2; PMID 7686040
- HSD3B2 (hydroxy-delta-5-steroid dehydrogenase, 3 beta- and steroid delta-isomerase 2): ExTRI2 (1 up, 1 down); PMID 11139773
- HSPA5 (heat shock protein family A (Hsp70) member 5): ExTRI2 (0 up, 2 down); PMID 28337259, 23082997
- HYAL2: ExTRI2; PMID 19577615
- ICAM1: ExTRI2 (15 up, 15 down); PMID 37832794, 14517463, 7520360, 15334457, 11493614, 9935216, 17166398, 28244027 and 12 more
- ID1: ExTRI2 (2 up, 1 down); PMID 21506108, 19477940
- ID3: ExTRI2 (1 up, 1 down); PMID 19477940, 9016574
- IGF2: ExTRI2 (2 up, 8 down); PMID 10965883, 9564836, 8013362, 12008951, 7538725, 1935779, 19013265, 7639109 and 1 more
- IGFBP2: ExTRI2 (0 up, 4 down); PMID 10965883, 7538725, 10385400
- IGFBP5: ExTRI2 (2 up, 6 down); PMID 7512498, 7523098, 7537737, 7538725, 11768110
- IGFBP6: ExTRI2 (1 up, 2 down); PMID 14515325, 15095284, 7538725
- IGKV3D-20: ExTRI2; PMID 18047418
- IHH (Indian hedgehog signaling molecule): ExTRI2 (0 up, 4 down); PMID 11181569, 12720048, 31371388, 20839444
- IL17B: ExTRI2; PMID 15596145
- IL18: ExTRI2; PMID 16753805, 30210273
- IL1B: ExTRI2 (4 up, 7 down); PMID 32525289, 21087489, 24827991, 33632989, 30135647, 7662960, 36882376, 36584762 and 4 more
- ITGA1: ExTRI2; PMID 21091327
- ITGA11: ExTRI2 (1 up, 2 down); PMID 26403263
- ITGA6: ExTRI2; PMID 11374867
- ITGB4 (integrin subunit beta 4): ExTRI2 (1 up, 1 down); PMID 25643192, 18299254
- ITM2B: ExTRI2 (1 up, 1 down); PMID 16609829, 12704538
- KCNJ15: ExTRI2; PMID 35740973
- KERA: ExTRI2 (2 up, 5 down); PMID 19324862, 17251459, 22025571, 16051989, 27685949
- KL: ExTRI2 (1 up, 2 down); PMID 26669073, 19933269, 25130652
- KLB: ExTRI2 (0 up, 2 down); PMID 33245516, 34040128
- KLF4: ExTRI2 (1 up, 2 down); PMID 28853082, 27406998
- KLK3: ExTRI2 (1 up, 1 down); PMID 10638964, 12362977
- KRT10: ExTRI2 (1 up, 1 down); PMID 30302340, 20855245
- LALBA: ExTRI2; PMID 9845352
- LGALS16: ExTRI2; PMID 28647356
- LHCGR: ExTRI2 (3 up, 4 down); PMID 2847713, 1327204, 9397941, 1902167, 7686040
- LHX2: ExTRI2 (1 up, 2 down); PMID 15588399, 12647299, 34267208
- LIPG: ExTRI2; PMID 7679948
- LOX: ExTRI2 (3 up, 9 down); PMID 12788924, 8626440, 11895278, 9681684, 26251672, 25122057, 33520460
- LUM: ExTRI2 (0 up, 3 down); PMID 22025571, 19324862
- MAP1LC3A: ExTRI2 (0 up, 2 down); PMID 25787015, 23516099
- MAPT: ExTRI2 (1 up, 3 down); PMID 15774313, 27228974, 8912909
- MBP: ExTRI2 (6 up, 10 down); PMID 7745622, 22552714, 26464826, 9291158, 25833395, 14648590, 10658187, 9373031 and 5 more
- MCAM: ExTRI2 (0 up, 2 down); PMID 23869761, 23197689
- MEPE: ExTRI2 (0 up, 2 down); PMID 15249699
- MIA: ExTRI2 (0 up, 2 down); PMID 11518283
- MIR145: ExTRI2; PMID 38002003, 31219744
- MIR223: ExTRI2; PMID 24044949
- MIR339: ExTRI2; PMID 28947594
- MIR381: ExTRI2 (0 up, 2 down); PMID 27229532
- MITF: ExTRI2; PMID 28853082
- MPO: ExTRI2 (1 up, 2 down); PMID 26583471, 21841041, 33164477
- MSTN (myostatin): ExTRI2 (1 up, 7 down); PMID 18989575, 31082400, 17033716
- MTOR (mechanistic target of rapamycin kinase): ExTRI2 (2 up, 2 down); PMID 27574694, 29152091, 34057573, 25905460
- MYF6: ExTRI2 (0 up, 3 down); PMID 9268324, 8413199
- MYO18B: ExTRI2; PMID 32704163
- MYOC: ExTRI2; PMID 11026980
- MYOCD: ExTRI2; PMID 23560047
- MYOD1: ExTRI2 (3 up, 4 down); PMID 9012510, 9659929, 11279003, 21473854, 29364044, 8567722
- MYOG: ExTRI2 (5 up, 6 down); PMID 10328964, 10608853, 1659574, 11279003, 9822708, 16258933, 27574694, 21473854
- MYOT: ExTRI2; PMID 31094056
- NAA15: ExTRI2; PMID 10842358
- NCAN: ExTRI2; PMID 26729092
- NEUROD1: ExTRI2 (1 up, 6 down); PMID 12584723, 16079311, 15484817
- NEUROG1: ExTRI2; PMID 12889063, 15031118
- NEUROG2: ExTRI2 (1 up, 5 down); PMID 16425218, 12889063, 25863132, 20813449
- NFKB1 (nuclear factor kappa B subunit 1): ExTRI2; PMID 18253936
- NKD2: ExTRI2 (0 up, 2 down); PMID 25158181
- NKX2-2: ExTRI2; PMID 19363151
- NOG (noggin): ExTRI2 (2 up, 4 down); PMID 21306641, 15780951, 19627528, 15777655, 12687003, 16873559
- NPNT: ExTRI2 (0 up, 4 down); PMID 29744297
- NPPA: ExTRI2 (1 up, 1 down); PMID 9281436, 8745211
- NPR3: ExTRI2 (0 up, 3 down); PMID 11404258
- NR1D1: ExTRI2 (0 up, 3 down); PMID 34057573
- NR2F2: ExTRI2 (2 up, 1 down); PMID 27404388, 24318875
- NR3C2: ExTRI2 (1 up, 1 down); PMID 22990992, 2159012
- NR5A1: ExTRI2; PMID 19814654
- NUDT6: ExTRI2; PMID 18215310
- NUMB: ExTRI2; PMID 27608170
- OGN: ExTRI2 (0 up, 3 down); PMID 18979232, 9409213
- P4HB: ExTRI2; PMID 28337259
- PA2G4: ExTRI2; PMID 22576745
- PDE3A: ExTRI2; PMID 19399893
- PDLIM3 (PDZ and LIM domain 3): ExTRI2 (1 up, 1 down); PMID 26045803, 10332154
- PDPN: ExTRI2 (1 up, 1 down); PMID 29215722, 27773739, 33029956
- PDS5B: ExTRI2; PMID 15561781
- PGK1: ExTRI2; PMID 1535155
- PGR: ExTRI2 (0 up, 2 down); PMID 27852068, 12566092
- PHOSPHO1: ExTRI2 (0 up, 2 down); PMID 35801357
- PHOX2B (paired like homeobox 2B): ExTRI2; PMID 18196275
- PICK1: ExTRI2; PMID 23794785
- PLA2G10: ExTRI2; PMID 9622592
- PLG (plasminogen): ExTRI2 (1 up, 1 down); PMID 36100336, 28659710
- PLP1: ExTRI2 (1 up, 2 down); PMID 10658187, 7519254, 10900074
- PLXNB3: ExTRI2; PMID 34267322
- PMP22: ExTRI2; PMID 15561781
- PNMT (phenylethanolamine N-methyltransferase): ExTRI2 (1 up, 1 down); PMID 29233551, 1349269
- POSTN: ExTRI2 (4 up, 3 down); PMID 19433344, 19328625, 15514205, 29215722, 16325820, 25057185
- PPARGC1A: ExTRI2; PMID 34710640
- PRDM1: ExTRI2; PMID 18953407
- PRG4: ExTRI2 (1 up, 1 down); PMID 27696338
- PRNP: ExTRI2; PMID 7867769
- PRSS50: ExTRI2 (1 up, 4 down); PMID 20506264
- PTCH1: ExTRI2; PMID 22622662
- PTEN: ExTRI2; PMID 26056081
- PTHLH (parathyroid hormone like hormone): ExTRI2 (3 up, 2 down); PMID 22622662, 9626624, 12720048, 16278781, 16475708
- PTN: ExTRI2 (1 up, 1 down); PMID 16940294, 1379543, 23481101, 15160487, 25315978
- PTPN23: ExTRI2; PMID 16720300
- RIGI: ExTRI2 (1 up, 1 down); PMID 25894825, 26466960
- RMST: ExTRI2; PMID 34744768
- RORC: ExTRI2; PMID 22990992
- SCGB1A1: ExTRI2; PMID 20497026
- SELE: ExTRI2 (2 up, 4 down); PMID 14517463, 11493614, 12057924, 8695814, 16507899, 10771568
- SELL: ExTRI2; PMID 10838450
- SFRP1: ExTRI2; PMID 19056741
- SFRP2: ExTRI2; PMID 21608080
- SFTPD: ExTRI2; PMID 20497026
- SIAH2: ExTRI2; PMID 25640183
- SLC20A2: ExTRI2 (1 up, 1 down); PMID 35801357
- SLC30A8: ExTRI2; PMID 29472102
- SLC34A1: ExTRI2; PMID 19933269
- SLC6A6: ExTRI2; PMID 16318624
- SLPI: ExTRI2 (0 up, 2 down); PMID 23680673
- SMAD6: ExTRI2; PMID 12733721
- SMTN: ExTRI2; PMID 11251536
- SOD1: ExTRI2; PMID 36077527
- SOST: ExTRI2 (0 up, 3 down); PMID 31082400, 20934405, 15268896
- SOX10: ExTRI2; PMID 31555941, 30377664
- SPAG9: ExTRI2; PMID 32504044
- SPARC: ExTRI2 (1 up, 12 down); PMID 2370437, 9530105, 11597027, 9428806, 36100336, 7649376, 15109984, 8644857 and 1 more
- SPRY2: ExTRI2 (1 up, 1 down); PMID 10940627, 25399781
- STAR: ExTRI2; PMID 19814654
- TAGLN: ExTRI2 (0 up, 5 down); PMID 23239497, 19339244, 15217807, 30413733, 24694617
- TAS2R64P: ExTRI2 (4 up, 1 down); PMID 7957194
- TCF4 (transcription factor 4): ExTRI2; PMID 17884977
- TGFB2: ExTRI2 (0 up, 3 down); PMID 17532297
- TGFBI: ExTRI2 (1 up, 1 down); PMID 33520460, 12414124
- TGFBR3: ExTRI2; PMID 1556106, 10384983
- THBS1: ExTRI2 (3 up, 5 down); PMID 11409912, 25256553, 9373030, 16723184, 8587244, 9344505, 27161705, 21317461 and 3 more
- THY1: ExTRI2 (1 up, 2 down); PMID 33934350, 25422949, 36929051
- TIE1: ExTRI2; PMID 35041980
- TKT: ExTRI2 (1 up, 1 down); PMID 15492855, 15505050
- TLR4: ExTRI2; PMID 36584762
- TNF: ExTRI2 (5 up, 8 down); PMID 24683512, 21841041, 15319528, 36584762, 9210545, 7662960, 30135647, 28544332 and 5 more
- TNN: ExTRI2; PMID 19489959
- TP53: ExTRI2 (5 up, 15 down); PMID 16103882, 20122687, 19966853, 16351512, 11850809, 17532297, 20628269, 14963009 and 9 more
- TPO: ExTRI2; PMID 1332847
- TRH: ExTRI2 (1 up, 1 down); PMID 1465199, 2105207
- TTR: ExTRI2 (1 up, 1 down); PMID 15959514, 24559483
- UCP1: ExTRI2 (2 up, 2 down); PMID 34710640, 11742803
- VCAM1: ExTRI2 (3 up, 7 down); PMID 7520360, 11493614, 8695814, 10771568, 12037401, 12057924, 12727857, 25287126
- VDR: ExTRI2; PMID 10424403
- XBP1: ExTRI2; PMID 22609091
- XPR1: ExTRI2 (0 up, 2 down); PMID 35801357

Targets with no sign in the literature, given a positive sign by the database's default rules (83):
- ANXA2 (annexin A2): ExTRI2; PMID 25244316
- APC (APC regulator of Wnt signaling pathway): ExTRI2; PMID 19525225
- APLN (apelin): ExTRI2; PMID 26787000
- ARHGAP35 (Rho GTPase activating protein 35): ExTRI2; PMID 20945415
- ARHGEF4 (Rho guanine nucleotide exchange factor 4): ExTRI2; PMID 19525225
- ASAH1 (N-acylsphingosine amidohydrolase 1): ExTRI2; PMID 8615838
- AVP (arginine vasopressin): ExTRI2; PMID 21551516
- AZIN1 (antizyme inhibitor 1): ExTRI2; PMID 15843382
- BCL2L10 (BCL2 like 10): ExTRI2; PMID 30911960
- CCL8 (C-C motif chemokine ligand 8): ExTRI2; PMID 26314253
- CD163 (CD163 molecule): ExTRI2; PMID 26880943
- CDC27 (cell division cycle 27): ExTRI2; PMID 20945415
- CETN1 (centrin 1): ExTRI2; PMID 9168831
- CNTNAP1 (contactin associated protein 1): ExTRI2; PMID 20945415
- CREB1 (cAMP responsive element binding protein 1): ExTRI2; PMID 22932066
- CTSB (cathepsin B): ExTRI2; PMID 10390549
- DLX1 (distal-less homeobox 1): ExTRI2; PMID 8613727
- DMD (dystrophin): ExTRI2; PMID 8787846
- E2F5 (E2F transcription factor 5): ExTRI2; PMID 19114013
- EIF4BP2 (eukaryotic translation initiation factor 4B pseudogene 2): ExTRI2; PMID 20945415
- EMX1 (empty spiracles homeobox 1): ExTRI2; PMID 8613727
- FOXC1 (forkhead box C1): ExTRI2; PMID 15906377
- GAB2 (GRB2 associated binding protein 2): ExTRI2; PMID 16009726
- GAPDH (glyceraldehyde-3-phosphate dehydrogenase): ExTRI2; PMID 9408883
- GAS7 (growth arrest specific 7): ExTRI2; PMID 15561781
- GCLC (glutamate-cysteine ligase catalytic subunit): ExTRI2; PMID 18042181
- GJA8 (gap junction protein alpha 8): ExTRI2; PMID 28759642
- GPC4 (glypican 4): ExTRI2; PMID 11066092
- GPX6 (glutathione peroxidase 6): ExTRI2; PMID 19369908
- HAPLN1 (hyaluronan and proteoglycan link protein 1): ExTRI2; PMID 8915772
- HES3 (hes family bHLH transcription factor 3): ExTRI2; PMID 23813764
- HOXA10 (homeobox A10): ExTRI2; PMID 23038246, 27340869
- HOXD13 (homeobox D13): ExTRI2; PMID 8919748
- HS3ST2 (heparan sulfate-glucosamine 3-sulfotransferase 2): ExTRI2; PMID 29732534
- HSD17B1 (hydroxysteroid 17-beta dehydrogenase 1): ExTRI2; PMID 7821700
- HSP90AA1 (heat shock protein 90 alpha family class A member 1): ExTRI2; PMID 11120605
- HSPA4 (heat shock protein family A (Hsp70) member 4): ExTRI2; PMID 11120605
- IER3 (immediate early response 3): ExTRI2; PMID 36038571
- IL6R (interleukin 6 receptor): ExTRI2; PMID 11102571
- IL6ST (interleukin 6 cytokine family signal transducer): ExTRI2; PMID 17045289
- INHBB (inhibin subunit beta B): ExTRI2; PMID 18334814
- ISYNA1 (inositol-3-phosphate synthase 1): ExTRI2; PMID 22740381
- KCNC1 (potassium voltage-gated channel subfamily C member 1): ExTRI2; PMID 9526005
- KRT5 (keratin 5): ExTRI2; PMID 31692218
- LEPR (leptin receptor): ExTRI2; PMID 33019728
- LPL (lipoprotein lipase): ExTRI2; PMID 2009298
- LRRC34 (leucine rich repeat containing 34): ExTRI2; PMID 32299535
- MAF (MAF bZIP transcription factor): ExTRI2; PMID 26719333
- MAGT1 (magnesium transporter 1): ExTRI2; PMID 14560006
- MATR3 (matrin 3): ExTRI2; PMID 32943284
- MFSD2A (MFSD2 lysolipid transporter A, lysophospholipid): ExTRI2; PMID 29844613
- MGMT (O-6-methylguanine-DNA methyltransferase): ExTRI2; PMID 17938272
- MIR27A (microRNA 27a): ExTRI2; PMID 38002003
- MMRN1 (multimerin 1): ExTRI2; PMID 8585898
- NID1 (nidogen 1): ExTRI2; PMID 24280453
- NOTCH4 (notch receptor 4): ExTRI2; PMID 20436223
- NPR1 (natriuretic peptide receptor 1): ExTRI2; PMID 10444562
- NTS (neurotensin): ExTRI2; PMID 2885176
- POTEF (POTE ankyrin domain family member F): ExTRI2; PMID 8621430
- PRKCD (protein kinase C delta): ExTRI2; PMID 10436167
- PRMT1 (protein arginine methyltransferase 1): ExTRI2; PMID 10652299
- PTH1R (parathyroid hormone 1 receptor): ExTRI2; PMID 16475708, 16278781
- RAB31 (RAB31, member RAS oncogene family): ExTRI2; PMID 33101391
- RAB8B (RAB8B, member RAS oncogene family): ExTRI2; PMID 33101391
- RPS6KA3 (ribosomal protein S6 kinase A3): ExTRI2; PMID 20019882
- S100A1 (S100 calcium binding protein A1): ExTRI2; PMID 21704327
- SERPINE2 (serpin family E member 2): ExTRI2; PMID 9102311
- SERPINH1 (serpin family H member 1): ExTRI2; PMID 10725279
- SESN3 (sestrin 3): ExTRI2; PMID 20945415
- SHC1 (SHC adaptor protein 1): ExTRI2; PMID 10362356
- SMO (smoothened, frizzled class receptor): ExTRI2; PMID 28363830
- SNHG8 (small nucleolar RNA host gene 8): ExTRI2; PMID 33520460
- SULF1 (sulfatase 1): ExTRI2; PMID 21719793
- SULF2 (sulfatase 2): ExTRI2; PMID 21719793
- TACR2 (tachykinin receptor 2): ExTRI2; PMID 16154193
- TGFBR1 (transforming growth factor beta receptor 1): ExTRI2; PMID 26729221, 37503195
- TGFBR2 (transforming growth factor beta receptor 2): ExTRI2; PMID 26729221
- TLR2 (toll like receptor 2): ExTRI2; PMID 22740381
- TPT1 (tumor protein, translationally-controlled 1): ExTRI2; PMID 11120605
- TUBA1B (tubulin alpha 1b): ExTRI2; PMID 9384687
- UBC (ubiquitin C): ExTRI2; PMID 12076081
- WNT2B (Wnt family member 2B): ExTRI2; PMID 28217097
- ZFYVE9 (zinc finger FYVE-type containing 9): ExTRI2; PMID 26729221
